Defective GFPT1 causes CMSTA1

Organism: Homo sapiens
Source: Reactome R-HSA-4085023

Glucosamine-fructose 6-phosphate aminotransferases 1 and 2 (GFPT1,2) are the first and rate-limiting enzymes in the hexosamine synthesis pathway, and thus formation of hexosamines like N-acetylglucosamine (GlcNAc). These enzymes probably play a role in limiting the availability of substrates for the N- and O-linked glycosylation of proteins. GFPT1 and 2 are required for normal functioning of neuromuscular synaptic transmission. Defects in GFPT1 lead to myasthenia, congenital, with tubular aggregates 1 (CMSTA1; MIM:610542), characterised by altered muscle fibre morphology and impaired neuromuscular junction development. Sufferers of CMSTA1 show a good response to acetylcholinesterase inhibitors (Senderek et al. 2011). The missense mutations observed do not always result in significant reduction in enzyme activity, but biopsies show reduced amounts of GFPT1 protein suggesting increased turnover or defective translation (Senderek et al. 2011).
PMID: 21310273

Parent pathway: Diseases associated with glycosylation precursor biosynthesis

Steps:

Step 1: Defective GFPT1 does not transfer an amino group from L-Gln to F6P to form GlcN6P
Failed reaction: it does not take place, and no products form. Normal inputs: L-Gln + Fru(6)P
Location: cytosol
Defective catalyst: GFPT1 mutants, lacking its normal L-glutamine:D-fructose-6-phosphate transaminase (isomerizing) activity (EC 2.6.1.16)
Glucosamine-fructose 6-phosphate aminotransferases 1 and 2 (GFPT1,2) are the first and rate-limiting enzymes in the hexosamine synthesis pathway, and thus formation of hexosamines like N-acetylglucosamine (GlcNAc). These enzymes probably play a role in limiting the availability of substrates for the N- and O-linked glycosylation of proteins. GFPT1 and 2 are required for normal functioning of neuromuscular synaptic transmission. Defects in GFPT1 cause myasthenia, congenital, with tubular aggregates 1 (CMSTA1; MIM:610542), characterised by altered muscle fibre morphology and impaired neuromuscular junction development (Senderek et al. 2011). The missense mutations observed do not always result in significant reduction in enzyme activity, but biopsies show reduced amounts of GFPT1 protein suggesting increased turnover or defective translation (Senderek et al. 2011). Example mutations are R111C, W240*, D348Y, T15A and T147Qfs*61 (Senderek et al. 2011).
Where:
  L-Gln = L-glutamine zwitterion
  Fru(6)P = beta-D-fructofuranose 6-phosphate(2-)
  GFPT1 mutants = any of GFPT1 D348Y, GFPT1 R111C, GFPT1 T147Qfs*61, GFPT1 T15A, GFPT1 W240*
  GFPT1 T147Qfs*61: with Replacement of residues 147 to 207 by QTQRQLPSSLSICMTIGKVKIPALLPWWRELSNNWKVLLHLCLKVFIFPGKQLAQGEVALC
PMID: 21310273

Participating genes (1): GFPT1